3',5'-cyclic GMP degradation in Pan troglodytes (Chimpanzee)

Class: Purine metabolism

Sub-pathway: GMP from 3',5'-cyclic GMP
Step 1 of 1: High affinity cGMP-specific 3',5'-cyclic phosphodiesterase 9A, gene PDE9A, UniProt H2QL32, EC 3.1.4.35
  3',5'-cyclic GMP + H2O = GMP + H(+) [RHEA:16957]
  Cofactors: Zn(2+), Mg(2+)
  Regulation: Specifically inhibited by a compound named 3r ((R)-2-((1-cyclopentyl-4-hydroxy-1H-pyrazolo[3,4-d]pyrimidin-6- yl)amino)-N-(4-methoxyphenyl)propanamide); the inhibitor forms a hydrogen bond with Tyr-484, Ala-512 and Gln-513.
  Location: Cell projection, ruffle membrane. Cytoplasm, perinuclear region. Golgi apparatus. Endoplasmic reticulum. Cell membrane, sarcolemma
  Function: Specifically hydrolyzes the second messenger cGMP, which is a key regulator of many important physiological processes. Highly specific: compared to other members of the cyclic nucleotide phosphodiesterase family, has the highest affinity and selectivity for cGMP. Specifically regulates natriuretic-peptide-dependent cGMP signaling in heart, acting as a regulator of cardiac hypertrophy in myocytes and muscle. Does not regulate nitric oxide-dependent cGMP in heart. Additional experiments are required to confirm whether its ability to hydrolyze natriuretic-peptide-dependent cGMP is specific to heart or is a general feature of the protein. In brain, involved in cognitive function, such as learning and long-term memory.
